Pathway figure: Carotenoid biosynthetic pathway in plants
Paper: Accumulation of Carotenoids and Expression of Carotenoid Biosynthetic Genes during Maturation in Citrus Fruit. Masaya Kato, et al. Plant Physiol. 2004 Feb;134(2):824-837. PMC344557, Figure 1

Caption: Carotenoid biosynthetic pathway in plants. Eight cDNAs, CitPSY, CitPDS, CitZDS, CitCRTISO, CitLCYb, CitHYb, CitZEP, and CitL-CYe, were cloned from the Satsuma mandarin flavedo and used for RNA probes for northernblot analyses in this study. GGPP, Geranylgeranyl pyrophosphate.
